Organisms with evidence: Saccharomyces cerevisiae, Homo sapiens, Arabidopsis thaliana, Bacillus subtilis, Pseudomonas aeruginosa, Escherichia coli str. K-12 substr. MG1655, Mycobacterium tuberculosis H37Rv, Bifidobacterium longum, Lactococcus lactis, Solanum tuberosum, Yersinia enterocolitica (type O:8), Yersinia pseudotuberculosis
Source: MetaCyc
The source copy stores no step order; order and directions below are inferred from shared metabolites.

Reactions in order:
1. D-glucopyranose 6-phosphate <=> α-D-glucopyranose 1-phosphate (EC 5.4.2.2)
   enzyme: phosphoglucomutase [Saccharomyces cerevisiae], encoded by PGM2 (YMR105C); inhibited by Li+
   enzyme: phosphoglucomutase [Homo sapiens], encoded by PGM2 (MSTP006)
   enzyme: phosphoglucomutase [Arabidopsis thaliana], encoded by PGM (At5g51820)
   enzyme: phosphoglucomutase [Saccharomyces cerevisiae], encoded by PGM1 (YKL127W)
   enzyme: α-phosphoglucomutase [Bacillus subtilis], encoded by pgcA (BSU09310)
   enzyme: phosphoglucomutase [Pseudomonas aeruginosa], encoded by algC (PA5322); cofactors: Mg2+
   enzyme: α-phosphoglucomutase, gene not recorded (protein StpPGM)
   enzyme: phosphoglucomutase [Homo sapiens], encoded by PGM2 (MSTP006); activated by Mg2+ (allosteric)
   enzyme: phosphoglucomutase [Escherichia coli], encoded by pgm (b0688); cofactors: Mg2+; activated by α-glucose 1,6-bisphosphate, L-cysteine; inhibited by acetyl-CoA (noncompetitive), GTP (noncompetitive), Be2+, p-chloromercuribenzoate, α-glucose 1,6-bisphosphate (competitive), Mn2+, Fe2+, dTDP (noncompetitive), α-D-glucopyranose 1-phosphate (competitive), Cu+, coenzyme A (noncompetitive), Al3+; located in cytosol
   enzyme: phosphoglucomutase [Mycobacterium tuberculosis], encoded by pgmA (I6Y2G3); inhibited by β-D-fructose 2,6-bisphosphate (competitive); located in cytosol
   enzyme: phosphoglucomutase [Homo sapiens], encoded by PGM1 (P36871); cofactors: Mg2+; located in cytoplasm
   enzyme: phosphoglucomutase [Bifidobacterium longum], encoded by pgmA
   enzyme: phosphoglucomutase [Lactococcus lactis], encoded by pgmA
   enzyme: phosphoglucomutase [Solanum tuberosum], encoded by pgm II
   enzyme: phosphoglucomutase [Yersinia enterocolitica (type O:8)], encoded by pgm (A1JQP9)
2. H+ + α-D-glucopyranose 1-phosphate + CTP <=> CDP-α-D-glucose + diphosphate (EC 2.7.7.33)
   enzyme: α-D-glucose-1-phosphate cytidylyltransferase [Yersinia pseudotuberculosis], encoded by ascA (Q57430); activated by Mg2+ (allosteric), Mn2+ (allosteric), Co2+ (allosteric)
   enzyme: alpha-D-glucose-1-phosphate cytidylyltransferase [Yersinia enterocolitica (type O:8)], encoded by ddhA (Q56860)
3. CDP-α-D-glucose => H2O + CDP-4-dehydro-6-deoxy-α-D-glucose (EC 4.2.1.45)
   enzyme: CDP-D-glucose-4,6-dehydratase [Yersinia pseudotuberculosis], encoded by ascB (Q57329); cofactors: NAD+
   enzyme: CDP-D-glucose-4,6-dehydratase [Yersinia enterocolitica (type O:8)], encoded by ddhB (A1JNA2)
4. CDP-4-dehydro-6-deoxy-α-D-glucose <=> CDP-4-dehydro-6-deoxy-alpha-D-gulose (EC 5.1.3.M8)
   enzyme: CDP-4-dehydro-6-deoxy-alpha-D-glucose 3'-epimerase [Yersinia enterocolitica (type O:8)], encoded by wbcA (Q56862)
5. CDP-4-dehydro-6-deoxy-alpha-D-gulose + NADPH + H+ => CDP-6-deoxy-alpha-D-gulose + NADP+ (EC 1.1.1.-)
   enzyme: CDP-6-deoxy-alpha-D-gulose dehydrogenase [Yersinia enterocolitica (type O:8)], encoded by wbcB (Q56863)

Genes (14): PGM2, PGM, PGM1, pgcA, algC, pgm, pgmA, pgm II, ascA, ddhA, ascB, ddhB, wbcA, wbcB

Pathway name: CDP-6-deoxy-D-gulose biosynthesis

Identifier: PWY-8139
Pathway class: CDP-sugar Biosynthesis
Expected taxonomic range: Enterobacterales
